# Fasl
Organism: Mus musculus

Receptors in cell-cell communication lists:
Fas (Tumor necrosis factor receptor superfamily member 6): listed by Baccin 2020, CellChatDB v2, CellTalkDB, ConnectomeDB2025, LIANA mouse consensus, NicheNet v1, Skelly 2018; FASLG signalling; secreted signaling; KEGG: mmu04060; inferred from the human pair; Cytokine; secreted ligand; curators' verdict: correct; PMID 7509364, 12887920, 9126929, 9228058
Tnfrsf1a (Tumor necrosis factor receptor superfamily member 1A): listed by Cain 2020, LIANA mouse consensus, NicheNet v1, Skelly 2018, Yuzwa 2016; predicted
Fasn (Fatty acid synthase): listed by Cain 2020, Ding 2016, Yuzwa 2016
Tnfrsf10b (Tumor necrosis factor receptor superfamily member 10B): listed by NicheNet v1, Yuzwa 2016; predicted
Btk (Tyrosine-protein kinase BTK): listed by Ding 2016
Fgr (Tyrosine-protein kinase Fgr): listed by Ding 2016
Fyn (Tyrosine-protein kinase Fyn): listed by Ding 2016
Itk (Tyrosine-protein kinase ITK/TSK): listed by Ding 2016
Kalrn (Kalirin): listed by Ding 2016
Lck (Proto-oncogene tyrosine-protein kinase LCK): listed by Ding 2016
Lyn (Tyrosine-protein kinase Lyn): listed by Ding 2016
Pik3r1 (Phosphatidylinositol 3-kinase regulatory subunit alpha): listed by Ding 2016
TNFRSF6B: listed by Yuzwa 2016